Or8j3 (MGI:MGI:3030879)
GO-CAM causal activity model. Organism: Mus musculus.

Annotated activities:
- Or8j3 acts causally upstream of or within sensory perception of smell [sequence alignment: PMID 14611657]
- Or8j3 acts causally upstream of or within G protein-coupled receptor signaling pathway [sequence alignment: PMID 14611657]
- Or8j3 has olfactory receptor activity [sequence alignment: PMID 14611657]
Other statements:
- Or8j3 (located in membrane) [sequence alignment: PMID 14611657]